Reaction: UDPglucose + Lipopolysaccharide <-> UDP + alpha-D-Glucosyllipopolysaccharide (SABIO-RK)
KEGG Reaction: R01995